Organism: Homo sapiens
Source: OmniPath curated transcription factor targets

Targets, with the resources that list them (1):
- CDKN2A (cyclin dependent kinase inhibitor 2A): CollecTRI, DoRothEA, HTRI, HTRIdb; PMID 19340300

Transcription factor: PRDM10 (PR/SET domain 10)
